Organism: Burkholderia mallei (strain NCTC 10247)

Sub-pathway: chorismate from D-erythrose 4-phosphate and phosphoenolpyruvate
Step 2 of 7: 3-dehydroquinate synthase, gene aroB (BMA10247_2796), UniProt A3MPY1, EC 4.2.3.4
  7-phospho-2-dehydro-3-deoxy-D-arabino-heptonate = 3-dehydroquinate + phosphate [RHEA:21968]
  Cofactors: Co(2+), Zn(2+), NAD(+)
  Location: Cytoplasm
  Evidence for the pathway: by sequence model
Step 7 of 7: Chorismate synthase, gene aroC (BMA10247_0762), UniProt A3MJ92, EC 4.2.3.5
  5-O-(1-carboxyvinyl)-3-phosphoshikimate = chorismate + phosphate [RHEA:21020]
  Cofactors: FMNH2
  Function: Catalyzes the anti-1,4-elimination of the C-3 phosphate and the C-6 proR hydrogen from 5-enolpyruvylshikimate-3-phosphate (EPSP) to yield chorismate, which is the branch point compound that serves as the starting substrate for the three terminal pathways of aromatic amino acid biosynthesis. This reaction introduces a second double bond into the aromatic ring system.
  Evidence for the pathway: by sequence model

Pathway: chorismate biosynthesis (metabolic intermediate biosynthesis) in Burkholderia mallei (strain NCTC 10247).
